# KCNJ8
Organism: Homo sapiens
Protein name: ATP-sensitive inward rectifier potassium channel 8

Ligands in cell-cell communication lists:
Ethanol: listed by MetaLinksDB; metabolite activation; score 688
Glyburide: listed by MetaLinksDB; metabolite inhibition; score 943